Relations of Homo sapiens LINC00929 in Comparative Toxicogenomics Database, through Pathway Commons

LINC00929 is affected by bisphenol A [PMID 31601247]; fulvestrant [PMID 31601247]; propofol [PMID 35238236].